MNXR147514: 1,4-alpha-D-glucan:1,4-alpha-D-glucan 6-alpha-D-(1,4-alpha-D-glucano)-transferase

Reaction: Starch (MNXM725902) = Amylose (MNXM727735)
Not balanced or not checked.
Compounds:
- Starch (MNXM725902; keggC:C00369), C12H20O10*2, charge 0, SMILES [*]O[C@H]1O[C@H](CO)[C@@H](O[C@H]2O[C@H](CO)[C@@H]([*])[C@H](O)[C@H]2O)[C@H](O)[C@H]1O
- Amylose (MNXM727735; keggC:C00718), C6H10O5*2, charge 0, SMILES [*]O[C@H]1O[C@H](CO)[C@@H]([*])[C@H](O)[C@H]1O
EC numbers: 2.4.1.18 (1,4-alpha-glucan branching enzyme)

The same reaction in each source database:
- KEGG R02110 (1,4-alpha-D-glucan:1,4-alpha-D-glucan 6-alpha-D-(1,4-alpha-D-glucano)-transferase): Amylose <=> Starch
